Organism: Drosophila melanogaster (Fruit fly)

Member: Probable deoxyhypusine synthase, gene CG8005, UniProt Q9VSF4, EC 2.5.1.46
  [eIF5A protein]-L-lysine + spermidine = [eIF5A protein]-deoxyhypusine + propane-1,3-diamine [RHEA:33299]
  Cofactors: NAD(+)
Member: Deoxyhypusine hydroxylase, gene nero, UniProt Q9V9U4, EC 1.14.99.29
  [eIF5A protein]-deoxyhypusine + AH2 + O2 = [eIF5A protein]-hypusine + A + H2O [RHEA:14101]
  Cofactors: Fe(2+)
  Location: Endoplasmic reticulum membrane; Peripheral membrane protein; Cytoplasmic side
  Function: Catalyzes the hydroxylation of the N(6)-(4-aminobutyl)-L-lysine intermediate to form hypusine, an essential post-translational modification only found in mature eIF-5A factor (By similarity). Essential for organismal viability and plays a role in a wide number of important processes such as cell growth and proliferation, and regulates induction of autophagy and protein synthesis. Has a role in eIF-5A-mediated translational control.
  Evidence for the pathway: by sequence model

Pathway: eIF5A hypusination (protein modification) in Drosophila melanogaster (Fruit fly).
